EC 2.8.4.4: [ribosomal protein S12] (aspartate89-C3)-methylthiotransferase (BRENDA)

Protein in Thermotoga maritima: rimO (Q9X2H6) [Landgraf 2013, Arragain 2010, Forouhar 2013, Molle 2016]
Natural substrates and products in Thermotoga maritima: L-aspartate89-[ribosomal protein S12] + sulfur-(sulfur carrier) + 2 S-adenosyl-L-methionine + reduced acceptor -> 3-methylthio-L-aspartate89-[ribosomal protein S12] + S-adenosyl-L-homocysteine + (sulfur carrier) + L-methionine + 5'-deoxyadenosine + oxidized acceptor [Molle 2016]
Substrates and products in Thermotoga maritima: enzyme catalyzes methyl transfer from 2 S-adenosyl-L-methionine to an acid/base labile acceptor on the protein in the absence of their respective macromolecular substrates. Denaturation of the 2 S-adenosyl-L-methionine-treated protein with acid results in production of ethanethiol. When the enzyme is first incubated with 2 S-adenosyl-L-methionine in the absence of substrate and reductant and then incubated with excess S-adenosyl-L-[methyl-d3]methionine in the presence of substrate and reductant, production of the unlabeled product precedes production of the deuterated product, showing that the methylated species is chemically and kinetically competent to be an intermediate [Landgraf 2013]; N6-dimethylallyladenine37 in tRNA + sulfur-(sulfur carrier) + 2 S-adenosyl-L-methionine -> 2-methylthio-N6-dimethylallyladenine37 in tRNA + S-adenosyl-L-homocysteine + (sulfur carrier) + L-methionine + 5'-deoxyadenosine [Landgraf 2013, Forouhar 2013]; 3-methylthioaspartate89-[ribosomal protein S12 20mer peptide] + sulfur-(sulfur carrier) + 2 S-adenosyl-L-methionine -> 3,3-bismethylthioaspartate89-[ribosomal protein S12 20mer peptide] + S-adenosyl-L-homocysteine + (sulfur carrier) + L-methionine + 5'-deoxyadenosine [Arragain 2010]; Asp89-[ribosomal protein S12 20mer peptide] + sulfur-(sulfur carrier) + 2 S-adenosyl-L-methionine -> 3-methylthioaspartate89-[ribosomal protein S12 20mer peptide] + S-adenosyl-L-homocysteine + (sulfur carrier) + L-methionine + 5'-deoxyadenosine [Arragain 2010]; holo-RimO can specifically methylthiolate the aspartate residue of a 20mer peptide derived from S12, yielding a mixture of mono- and bismethylthio derivatives [Arragain 2010]; mechanism involves activation of an exogenous sulfur cosubstrate at an exchangeable coordination site on the second iron-sulfur cluster, which remains intact during the reaction. The enzyme has two distinct [4Fe-4S] clusters for binding and activation of two different cosubstrates. The radical-SAM cluster most likely activates SAM to form the canonical Ado· radical, as proposed for all radical-SAM enzymes, whereas the second cluster serves to activate sulfide or methylsulfide through a still-undefined mechanism [Forouhar 2013]
Cofactors in Thermotoga maritima: [4Fe-4S]-center (enzyme contains two [4Fe-4S] centers, one presumably bound to three invariant cysteines in the central radical S-adenosylmethionine domain and the other to three invariant cysteines in the N-terminal UPF0004 domain) [Arragain 2010]; S-adenosyl-L-methionine [Molle 2016]; [4Fe-4S]-center (contains two iron-sulfur clusters) [Molle 2016]
Temperature optimum in Thermotoga maritima: 65 °C (assay at) [Forouhar 2013]
Crystal structure in Thermotoga maritima: 2.0 A crystal structure of the central radical S-adenosyl-L-methionine and the C-terminal tRNA methyltransferase 2 and MiaB domainsTRAM in apo-RimO. Although the core of the open TIM barrel of the radical S-adenosyl-L-methionine domain is conserved, RimO shows differences in domain organization compared with other radical S-adenosyl-L-methionine enzymes. The unusually acidicTRAM domain, likely to bind the basic S12 protein, is located at the distal edge of the radical AdoMet domain. The basic S12 protein substrate is likely to bind RimO through interactions with both the TRAM domain and the concave surface of the incomplete TIM barrel [Arragain 2010]
Names used in Thermotoga maritima: ribosomal protein S12 methylthiotransferase [Landgraf 2013]; ribosome maturation factor RimO [Landgraf 2013]; RimO [Landgraf 2013, Molle 2016]; S12 methylthiotransferase [Landgraf 2013]

Protein in Escherichia coli: studied in [Lee 2009]; rimO (P0AEI4) [Strader 2011, Anton 2008]
Reaction and mechanism in Escherichia coli: L-aspartate89-[ribosomal protein S12] + sulfur-(sulfur carrier) + 2 S-adenosyl-L-methionine + reduced acceptor = 3-(methylsulfanyl)-L-aspartate89-[ribosomal protein S12] + S-adenosyl-L-homocysteine + (sulfur carrier) + L-methionine + 5'-deoxyadenosine + oxidized acceptor ((overall reaction)) [Lee 2009]; L-aspartate89-[ribosomal protein S12]-methanethiol + S-adenosyl-L-methionine + reduced acceptor = 3-(methylsulfanyl)-L-aspartate89-[ribosomal protein S12] + L-methionine + 5'-deoxyadenosine + oxidized acceptor ((1b)) [Lee 2009]; S-adenosyl-L-methionine + L-aspartate89-[ribosomal protein S12] + sulfur-(sulfur carrier) = S-adenosyl-L-homocysteine + L-aspartate89-[ribosomal protein S12]-methanethiol + (sulfur carrier) ((1a)) [Lee 2009]
Natural substrates and products in Escherichia coli: Asp89-[ribosomal protein S12] + sulfur-(sulfur carrier) + 2 S-adenosyl-L-methionine -> 3-methylthioaspartate89-[ribosomal protein S12] + S-adenosyl-L-homocysteine + (sulfur carrier) + L-methionine + 5'-deoxyadenosine [Lee 2009]
Substrates and products in Escherichia coli: Asp88-[ribosomal protein S12] + sulfur-(sulfur carrier) + 2 S-adenosyl-L-methionine -> 3-methylthioaspartate88-[ribosomal protein S12] + S-adenosyl-L-homocysteine + (sulfur carrier) + L-methionine + 5'-deoxyadenosine (substrate Escherichia coli S12 is modified at residue Asp88) [Strader 2011, Anton 2008]
Cofactors in Escherichia coli: S-adenosyl-L-methionine (the enzyme is a member of the superfamily of S-adenosyl-L-methionine-dependent radical (radical AdoMet) enzymes) [Lee 2009]
Metals and ions in Escherichia coli: [4Fe-4S]-center (the enzyme binds two [4Fe-4S] clusters. The sulfur donor is believed to be one of the [4Fe-4S] clusters) [Lee 2009]
Function in Escherichia coli: physiological function (proteins RimO and YcaO, a conserved protein of unknown function, dramatically impact the modification status of ribosomal protein S12. The YcaO protein is involved in beta-methylthiolation of S12 and its absence impairs the ability of RimO to modify S12. The Escherichia coli specific beta-methylthiolation likely occurs when S12 is assembled as part of a ribosomal subunit. A RimO knockout mutant under aerobic conditions exhibits a 2fold decrease in transcription levels for a subset of genes belonging to operons that require the fumarate and nitrate reductase regulator for transcriptional activation and at least one of the nitrate and nitrite transcriptional response regulators NarL and NarP) [Strader 2011]; physiological function (a knockout strain grows slightly more slowly in liquid culture in rich medium than wild-type and forms smaller colonies on solid rich medium. The mutant strain tolerates a slightly higher concentration of streptomycin) [Anton 2008]
Subunits in Escherichia coli: x * 49582, calculated from nucleotide sequence [Lee 2009]
Molecular weight in Escherichia coli: 49582 Da (x * 49582, calculated from nucleotide sequence) [Lee 2009]
Names used in Escherichia coli: RimO [Lee 2009]; yliG [Lee 2009, Anton 2008]

Protein in Thermotoga maritima DSM 3109: rimO (Q9X2H6) [Landgraf 2013, Arragain 2010, Forouhar 2013]
Substrates and products in Thermotoga maritima DSM 3109: enzyme catalyzes methyl transfer from 2 S-adenosyl-L-methionine to an acid/base labile acceptor on the protein in the absence of their respective macromolecular substrates. Denaturation of the 2 S-adenosyl-L-methionine-treated protein with acid results in production of ethanethiol. When the enzyme is first incubated with 2 S-adenosyl-L-methionine in the absence of substrate and reductant and then incubated with excess S-adenosyl-L-[methyl-d3]methionine in the presence of substrate and reductant, production of the unlabeled product precedes production of the deuterated product, showing that the methylated species is chemically and kinetically competent to be an intermediate [Landgraf 2013]; N6-dimethylallyladenine37 in tRNA + sulfur-(sulfur carrier) + 2 S-adenosyl-L-methionine -> 2-methylthio-N6-dimethylallyladenine37 in tRNA + S-adenosyl-L-homocysteine + (sulfur carrier) + L-methionine + 5'-deoxyadenosine [Landgraf 2013, Forouhar 2013]; 3-methylthioaspartate89-[ribosomal protein S12 20mer peptide] + sulfur-(sulfur carrier) + 2 S-adenosyl-L-methionine -> 3,3-bismethylthioaspartate89-[ribosomal protein S12 20mer peptide] + S-adenosyl-L-homocysteine + (sulfur carrier) + L-methionine + 5'-deoxyadenosine [Arragain 2010]; Asp89-[ribosomal protein S12 20mer peptide] + sulfur-(sulfur carrier) + 2 S-adenosyl-L-methionine -> 3-methylthioaspartate89-[ribosomal protein S12 20mer peptide] + S-adenosyl-L-homocysteine + (sulfur carrier) + L-methionine + 5'-deoxyadenosine [Arragain 2010]; holo-RimO can specifically methylthiolate the aspartate residue of a 20mer peptide derived from S12, yielding a mixture of mono- and bismethylthio derivatives [Arragain 2010]; mechanism involves activation of an exogenous sulfur cosubstrate at an exchangeable coordination site on the second iron-sulfur cluster, which remains intact during the reaction. The enzyme has two distinct [4Fe-4S] clusters for binding and activation of two different cosubstrates. The radical-SAM cluster most likely activates SAM to form the canonical Ado· radical, as proposed for all radical-SAM enzymes, whereas the second cluster serves to activate sulfide or methylsulfide through a still-undefined mechanism [Forouhar 2013]

Protein in Bacteroides thetaiotaomicron: studied in [Landgraf 2016]
Natural substrates and products in Bacteroides thetaiotaomicron: L-aspartate89-[ribosomal protein S12] + sulfur-(sulfur carrier) + S-adenosyl-L-methionine + reduced acceptor => 3-methylthio-L-aspartate89-[ribosomal protein S12] + S-adenosyl-L-homocysteine + (sulfur carrier) + L-methionine + 5'-deoxyadenosine + oxidized acceptor [Landgraf 2016]
Cofactors in Bacteroides thetaiotaomicron: S-adenosyl-L-methionine [Landgraf 2016]; [4Fe-4S]-center [Landgraf 2016]
Names used in Bacteroides thetaiotaomicron: RimO [Landgraf 2016]

Protein in Escherichia coli W3110 / ATCC 27325: rimO (P0AEI4) [Strader 2011]
Substrates and products in Escherichia coli W3110 / ATCC 27325: Asp88-[ribosomal protein S12] + sulfur-(sulfur carrier) + 2 S-adenosyl-L-methionine -> 3-methylthioaspartate88-[ribosomal protein S12] + S-adenosyl-L-homocysteine + (sulfur carrier) + L-methionine + 5'-deoxyadenosine (substrate Escherichia coli S12 is modified at residue Asp88) [Strader 2011]

References:
[Lee 2009] Lee, K.H.; Saleh, L.; Anton, B.P.; Madinger, C.L.; Benner, J.S.; Iwig, D.F.; Roberts, R.J.; Krebs, C.; Booker, S.J. Characterization of RimO, a new member of the methylthiotransferase subclass of the radical SAM superfamily (2009), Biochemistry, 48, 10162-10174.
[Landgraf 2013] Landgraf, B.J.; Arcinas, A.J.; Lee, K.H.; Booker, S.J. Identification of an intermediate methyl carrier in the radical S-adenosylmethionine methylthiotransferases RimO and MiaB (2013), J. Am. Chem. Soc., 135, 15404-15416.
[Arragain 2010] Arragain, S.; Garcia-Serres, R.; Blondin, G.; Douki, T.; Clemancey, M.; Latour, J.M.; Forouhar, F.; Neely, H.; Montelione, G.T.; Hunt, J.F.; Mulliez, E.; Fontecave, M.; Atta, M. Post-translational modification of ribosomal proteins: structural and functional characterization of RimO from Thermotoga maritima, a radical S-adenosylmethionine methylthiotransferase (2010), J. Biol. Chem., 285, 5792-5801.
[Strader 2011] Strader, M.; Costantino, N.; Elkins, C.; Chen, C.; Patel, I.; Makusky, A.; Choy, J.; Court, D.; Markey, S.; Kowalak, J. A proteomic and transcriptomic approach reveals new insight into beta-methylthiolation of Escherichia coli ribosomal protein (2011), Mol. Cell. Proteomics, 10, M110.005199.
[Forouhar 2013] Forouhar, F.; Arragain, S.; Atta, M.; Gambarelli, S.; Mouesca, J.M.; Hussain, M.; Xiao, R.; Kieffer-Jaquinod, S.; Seetharaman, J.; Acton, T.B.; Montelione, G.T.; Mulliez, E.; Hunt, J.F.; Fontecave, M. Two Fe-S clusters catalyze sulfur insertion by radical-SAM methylthiotransferases (2013), Nat. Chem. Biol., 9, 333-338.
[Anton 2008] Anton, B.P.; Saleh, L.; Benner, J.S.; Raleigh, E.A.; Kasif, S.; Roberts, R.J. RimO, a MiaB-like enzyme, methylthiolates the universally conserved Asp88 residue of ribosomal protein S12 in Escherichia coli (2008), Proc. Natl. Acad. Sci. USA, 105, 1826-1831.
[Molle 2016] Molle, T.; Moreau, Y.; Clemancey, M.; Forouhar, F.; Ravanat, J.L.; Duraffourg, N.; Fourmond, V.; Latour, J.M.; Gambarelli, S.; Mulliez, E.; Atta, M. Redox behavior of the S-adenosylmethionine (SAM)-binding Fe-S cluster in methylthiotransferase RimO, toward understanding dual SAM activity (2016), Biochemistry, 55, 5798-5808.
[Landgraf 2016] Landgraf, B.J.; Booker, S.J. Stereochemical course of the reaction catalyzed by RimO, a radical SAM methylthiotransferase (2016), J. Am. Chem. Soc., 138, 2889-2892.